CFLAR (CASP8 and FADD-like apoptosis regulator)
Signalling relations curated in SPIKE. Organism: Homo sapiens.

- Member of: DISC (complex); ripoptosome (complex); casp8-CFLAR (complex); TNF-alpha induced complex II (complex); TNF-alpha induced complex IIb (complex); pid_m_201617_CFLAR/RIP1 (complex)
- Upstream: NFkB activates (+) CFLAR by transcription regulation [Kreuz 2001, PMID 11359904]
- Upstream: ITCH inhibits (-) CFLAR by ubiquitination [Yuan 2009, PMID 18786561]
- Upstream: AR activates (+) CFLAR by transcription regulation [Gao 2005, PMID 15731171]
- Upstream: ATM inhibits (-) CFLAR [Stagni 2008, PMID 17932249]
- Upstream: MAPK8 inhibits (-) CFLAR by transcription regulation [Malhi 2008, PMID 18471544]
- Downstream: CFLAR inhibits (-) CASP10 by physical interaction [Srinivasula 1997, PMID 9228018] [Goltsev 1997, PMID 9289491]
- Downstream: CFLAR inhibits (-) ATG3 by physical interaction [Lee 2009, PMID 19838173]
- Downstream: CFLAR inhibits (-) FADD by physical interaction [Irmler 1997, PMID 9217161]
- Downstream: CFLAR inhibits (-) CASP8 by physical interaction [Scaffidi 1999, PMID 9880531]
- Interacts with: EIF3F (Y2H) [PMID 17145710, 17353931]; DCHS1 (IP) [PMID 17353931]; SF3B1 (Y2H) [PMID 17145710, 17353931]; SF3B3 (Y2H) [PMID 17145710, 17353931]; CASP10 (Y2H) [PMID 17145710]; RADIL (IP) [PMID 17353931]; TNFRSF10B (IP) [PMID 16189514]; SUN2 (IP) [PMID 17353931]; RIPK2 (IP) [PMID 16189514]; FADD (IP) [PMID 16189514]; BCL2L1 (IP) [PMID 16189514]; CDC37 (Y2H) [PMID 17145710]; MIF (Y2H) [PMID 17145710, 17353931]; TRAF2 (IP) [PMID 16713569]; TRAF1 (IP) [PMID 16713569]; TUFM (Y2H) [PMID 17145710, 17353931]; RPS29 (Y2H) [PMID 17145710]; FBL (Y2H) [PMID 17145710]; EPPK1 (Y2H) [PMID 17145710, 17353931]; DOK2 (Y2H) [PMID 17145710, 17353931]; MAP2K4 (IP) [PMID 17110930]; CASP8 (Y2H) [PMID 17145710, 17159907]; DEDD (IP) [PMID 16189514]; FSCN1 (Y2H) [PMID 17145710, 17353931]; USP15 (Y2H) [PMID 17145710, 17353931]
- Interacts with: CASP3 (IP) [PMID 16189514]; RAF1 (IP) [PMID 16189514]; HNRNPL (Y2H) [PMID 17145710, 17353931]; MAP2K1 (IP) [PMID 17110930]; MAP2K7 (IP) [PMID 17110930]